Pathway: malonyl-CoA biosynthesis
Organism: Alkalilimnicola ehrlichii (strain ATCC BAA-1101 / DSM 17681 / MLHE-1)

Class: Lipid metabolism

Sub-pathway: malonyl-CoA from acetyl-CoA
Step 1 of 1: Acetyl-coenzyme A carboxylase carboxyl transferase subunit alpha, gene accA (Mlg_1843), UniProt Q0A7K0, EC 2.1.3.15
  N(6)-carboxybiotinyl-L-lysyl-[protein] + acetyl-CoA = N(6)-biotinyl-L-lysyl-[protein] + malonyl-CoA [RHEA:54728]
  Location: Cytoplasm
  Evidence for the pathway: by sequence model
Step 1 of 1: Acetyl-coenzyme A carboxylase carboxyl transferase subunit beta, gene accD (Mlg_1238), UniProt Q0A9A0, EC 2.1.3.15
  N(6)-carboxybiotinyl-L-lysyl-[protein] + acetyl-CoA = N(6)-biotinyl-L-lysyl-[protein] + malonyl-CoA [RHEA:54728]
  Cofactors: Zn(2+)
  Location: Cytoplasm
  Evidence for the pathway: by sequence model
